Pathway figure: Synthesis of Oligonucleotides Containing Trans Mitomycin C DNA Adducts at N6 of Adenine and N2 of Guanine
Paper: Synthesis of Oligonucleotides Containing Trans Mitomycin C DNA Adducts at N6 of Adenine and N2 of Guanine. Owen Zacarias, et al. Chemistry. ;27(57):14263-14272. PMC8516704, F1

Caption: Monoadducts and ICLs generated by Mitomycin C in its reaction with DNA. (A): Monofunctional pathway (B): Bifunctional pathway.
